Regulon: IscR regulon
Organism: Verminephrobacter eiseniae EF01-2
Source: RegPrecise 3
Regulator type: Transcription factor
Regulation mode: activator (repressor)
Size: 7 genes in 1 operons
Method: comparative genomics reconstruction; positions are relative to the first gene's start codon
Biological process: Iron-sulfur cluster biogenesis
Effector: Iron-sulfur cluster redox state
Regulator family: Rrf2
Regulator locus tag: Veis_2372
Regulog: IscR - Comamonadaceae

Regulated operons:
- iscR-iscS-iscU-iscA-hscB-hscA-fdx. Site: TAATCCGACAAATTTGATAAGGATT at -216 (score 4.2). Genes: iscR (Veis_2372): Iron-sulfur cluster regulator IscR; iscS (Veis_2373): Cysteine desulfurase (EC 2.8.1.7), IscS subfamily; iscU (Veis_2374): Iron-sulfur cluster assembly scaffold protein IscU; iscA (Veis_2375): Iron binding protein IscA for iron-sulfur cluster assembly; hscB (Veis_2376): Chaperone protein HscB; hscA (Veis_2377): Chaperone protein HscA; fdx (Veis_2378): ferredoxin, 2Fe-2S type, ISC system.
